Target: PRAF2
Organism: Homo sapiens
Identifier: O60831
Protein name: PRA1 family protein 2

Regulation collected from pathway and interaction resources:
Binding partners, no direction known: ARL6IP5 [HPRD, IntAct, SPIKE; PMID 15757671, 30021884]; CCR5 [HPRD, SPIKE; PMID 15757671]; RHOB [InnateDB, SPIKE; PMID 19637314]

Intercellular roles and location: intracellular, transmembrane